Relations of Homo sapiens RERG in Comparative Toxicogenomics Database, through Pathway Commons
This database curates links between chemicals and genes. Its gene-to-gene pairs are inferred by rule, often only because both genes are linked to the same chemical, so the cited papers may not show a direct effect.

RERG has its expression controlled by ESR1 [PMID 18310284]; ESR2 [PMID 18310284]; INS [PMID 28628672]; NOG [PMID 27188386]; PIK3CA [PMID 20453058]; TFAP2C [PMID 19458056].
RERG is affected by 17beta-estradiol [PMID 19167446, 21185374, 31614463]; 2,3,7,8-tetrachlorodibenzodioxine [PMID 19574409]; 3-isobutyl-1-methyl-7H-xanthine [PMID 28628672]; 3-methylcholanthrene [PMID 20348232]; 4,4'-sulfonyldiphenol [PMID 31601247]; 5-aza-2'-deoxycytidine [PMID 19458056]; Arsenic Trioxide [PMID 26705709]; CGP 52608 [PMID 28238834]; Enterolactone [PMID 19167446]; N(alpha)-methyl-L-tryptophan [PMID 31054353]; Resveratrol [PMID 19167446]; aflatoxin B1 [PMID 27153756]; all-trans-retinoic acid [PMID 21934132, 23724009]; aristolochic acid A [PMID 33212167]; benzo[a]pyrene [PMID 27901495]; bisphenol A [PMID 25912373]; cisplatin [PMID 27392435]; coumestrol [PMID 18310284, 19167446]; cytarabine [PMID 21198554]; dexamethasone [PMID 28628672]; dorsomorphin [PMID 27188386]; fonofos [PMID 22847954]; fulvestrant [PMID 31601247]; indometacin [PMID 28628672]; methylmercury chloride [PMID 23179753].
RERG is affected by nickel atom [PMID 24768652, 25583101]; parathion [PMID 22847954]; raloxifene hydrochloride [PMID 21185374]; silicon dioxide [PMID 25895662]; sulforaphane [PMID 31838189]; sunitinib [PMID 31533062]; terbufos [PMID 22847954]; trichostatin A [PMID 19458056, 24935251]; triclosan [PMID 30510588]; valproic acid [PMID 23179753, 24383497, 24935251, 25979313, 26272509, 27188386 and 1 more]; zoledronic acid [PMID 24714768].
RERG is in a complex with AHR; ESR1; RORA.